Candidate Homo sapiens genes, from OCR of the figure and alias matching: GABPA, NFE2L2, TGFB1, ACTA1, ATR, ANTXR1, MMAB, SERPINA2, AGTR1, SLC3A1, HBHR, HMOX1, AGER, MOK, ANGPT2, VPS51

Caption: Differing scenarios for nuclear factor erythroid 2-related factor 2 (Nrf2) activation in renal fibrosis. (A) The downregulation of Nrf2 (↓Nrf2) induces the upregulation of the transcription growth factor-beta1 (↑TGF-β1), inducing fibrosis by promoting the production of fibronectin (FN) and alpha-smooth muscle actin (α-SMA). In addition, ↓Nrf2 leads to the downregulation of catalase (↓catalase), upregulating the generation of angiotensinogen, which converts into angiotensin II (Ang II). Then, Ang II interacts with angiotensin receptor 1 (ATR1), upregulating the RAS pathway. Nrf2 downregulation also induces the decrease in heme oxygenase-1 (↓HO-1), promoting apoptosis and fibrosis. (B) In contrast, the upregulation of Nrf2 (↑Nrf2) induces fibrosis and hypertension. This mechanism is attributed to ROS overproduction, generated via advanced glycation end products (AGEs) by binding to its receptor (RAGE), which activates Nrf2. This mechanism induces Nrf2 translocation to the nucleus with the positioning in Ang/ACE promoter, which leads to fibrosis []. The figure was created using BioRender.
Paper: Nrf2 Activation in Chronic Kidney Disease: Promises and Pitfalls. Ana Karina Aranda-Rivera, et al. Antioxidants (Basel). 2022 Jun;11(6):1112. PMC9220138, F3
Pathway figure: Nrf2 Activation in Chronic Kidney Disease: Promises and Pitfalls
